Pathway: D-glucarate degradation
Organism: Delftia acidovorans (strain DSM 14801 / SPH-1)

Class: Carbohydrate acid metabolism

Sub-pathway: 2,5-dioxopentanoate from D-glucarate
Step 2 of 2: Probable 5-dehydro-4-deoxyglucarate dehydratase, gene Daci_0251, UniProt A9BQU2, EC 4.2.1.41
  5-dehydro-4-deoxy-D-glucarate + H(+) = 2,5-dioxopentanoate + CO2 + H2O [RHEA:24608]
  Evidence for the pathway: by sequence model
